Reaction: 3 H(+) (MNXM1) + geranylgeranyl-bacteriopheophytin (MNXM731881) + 3 NADPH (MNXM738702) = bacteriophaeophytin a (MNXM491708) + 3 NADP(+) (MNXM5)
Mass and charge balanced.

The same reaction in each source database:
- ModelSEED: 3 NADP + bacteriophaeophytin a = 3 NADPH + 3 H+ + geranylgeranyl-bacteriopheophytin

Names: geranylgeranyl-bacteriochlorophyllide a reductase
EC numbers: 1.3.1.111 (geranylgeranyl-bacteriochlorophyllide a reductase)
Source identifiers: ModelSEED rxn40695
MetaNetX MNXR183620
